Pathway figure: Relationships between select heritable cancers and the hypoxia pathway
Paper: Heritable Cancer Syndromes Related to the Hypoxia Pathway. John Clark Henegan, et al. Front Oncol. 2016;6:68. PMC4801850, F1

Caption: Relationships between select heritable cancers and the hypoxia pathway. Inactivation of von Hippel–Lindau protein (pVHL), succinate dehydrogenase (SDH), or fumarate hydratase (FH) leads to increased expression of genes in the hypoxia pathway. (A) Tricarboxylic acid cycle and its relationship to regulation of hypoxia-inducible factor. (B) Inactivation of pVHL in von Hippel–Lindau disease causes upregulation of genes expressed in the hypoxia pathway through decreased degradation of HIF1-α. (C) Inactivation of SDH in the SDHx hereditary paraganglioma–pheochromocytoma syndromes causes increase in succinate, which inhibits prolyl hydroxylases that would assist in the degradation of HIF. (D) Inactivation of FH in HLRCC causes increase in fumarate, which inhibits prolyl hydroxylases that would assist in the degradation of HIF.
